Text mining of the figure suggests these Homo sapiens genes: GSDMD, CGAS, IRF3, IRF7

Caption: Overview of innate immune signaling pathways. This diagram illustrates the activation of four key innate immune signaling pathways: the inflammasome pathway, mediating inflammation and pyroptosis through Caspase-1 and N-GSDMD; the NF-κB pathway, activated by PRRs to regulate immune gene expression; the cGAS-STING pathway, which senses cytosolic DNA and promotes type I interferon and inflammatory cytokine production; and the MAPK pathway, controlling cell proliferation, stress response, and immune functions through a cascade
Paper: Innate immune regulation of adaptive immunity: mechanisms, implications, and bias. Yikai Zhang, et al. Front Immunol. 2026 May 28;17(NA). PMC13253481, F1
Pathway figure: Innate immune signaling pathways
